Organism: Bacteroides vulgatus ATCC 8482
Source: RegPrecise 3
Regulator type: RNA regulatory element
Size: 21 genes in 9 operons
Method: comparative genomics reconstruction; positions are relative to the first gene's start codon

Regulated operons:
- nrdD-nrdG. Element: CTTTGCAGCTGTCCG... at -214 (score 90.7). Genes: nrdD (BVU_1654): Ribonucleotide reductase of class III (anaerobic), large subunit (EC 1.17.4.2); nrdG (BVU_1653): Ribonucleotide reductase of class III (anaerobic), activating protein (EC 1.97.1.4).
- btuB5-cbiK. Element: CTATCTTTGCAACGG... at -332 (score 80.1). Genes: btuB5 (BVU_3108): Outer membrane vitamin B12 receptor BtuB; cbiK (BVU_3107): Sirohydrochlorin cobaltochelatase CbiK (EC 4.99.1.3).
- nrdA-nrdB. Element: TTATCTTTGTTCCCG... at -276 (score 88.3). Genes: nrdA (BVU_3098): Ribonucleotide reductase of class Ia (aerobic), alpha subunit (EC 1.17.4.1); nrdB (BVU_3097): Ribonucleotide reductase of class Ia (aerobic), beta subunit (EC 1.17.4.1).
- nrdD2-nrdG2. Element: ACTTTGTCAGTAATA... at -348 (score 95.3). Genes: nrdD2 (BVU_3105): Ribonucleotide reductase of class III (anaerobic), large subunit (EC 1.17.4.2); nrdG2 (BVU_3106): Ribonucleotide reductase of class III (anaerobic), activating protein (EC 1.97.1.4).
- BT1483. Element: TATCTTTGCAGTGCA... at 1874 (score 97.7). Genes: BT1483 (BVU_4096): two-component system sensor histidine kinase.
- btuB4. Element: CTACCTTTGTGCCCG... at -260 (score 87.4). Genes: btuB4 (BVU_3110): B12-regulated TonB-dependent outer membrane receptor.
- btuB4-btuF1. Element: CTACCTTTGCATCAG... at -258 (score 85.8). Genes: btuB4 (BVU_3092): B12-regulated TonB-dependent outer membrane receptor; btuF1 (BVU_3091): Vitamin B12 ABC transporter, B12-binding component BtuF1.
- btuB1-BVU_2056-btuF1-btuC1-btuD1. Element: AACTATCTTTGCCAT... at -293 (score 86.3). Genes: btuB1 (BVU_2057): Outer membrane vitamin B12 receptor BtuB; BVU_2056: Hypothetical protein; btuF1 (BVU_2055): Vitamin B12 ABC transporter, B12-binding component BtuF1; btuC1 (BVU_2054): Vitamin B12 ABC transporter, permease component BtuC1; btuD1 (BVU_2053): Putative vitamin B12 ABC transporter, ATP-binding protein.
- pccC-pccA-pccB-cbtD. Element: ATTATCTTTGCCCCG... at -488 (score 101.3). Genes: pccC (BVU_3104): Biotin carboxylase of propionyl-CoA carboxylase (EC 6.3.4.14); pccA (BVU_3103): Biotin carboxyl carrier protein of propionyl-CoA carboxylase; pccB (BVU_3102): Propionyl-CoA carboxylase beta chain (EC 6.4.1.3); cbtD (BVU_3101): Predicted cobalt transporter in Bacteroides_Porphyromonas.

Regulon: Cobalamin regulon
Biological process: Cobalamin biosynthesis
Effector: Adenosylcobalamin
Regulator family: RF00174
Regulog: Cobalamin - Bacteroidaceae
